The Putative Pore-forming Hydrogenosomal Membrane Protein Hmp35 (Hmp35 ) Family (TC 9.B.61)

Transporter Classification Database family. Class 9: Incompletely Characterized Transport Systems; subclass 9.B: Putative transport proteins. 3 transport systems.

9.B.61.1.1  Hydrogenosomal membrane protein-35, Hmp35 (Rada et al. 2011).
  Example: Hmp35 of Trichomonas vaginalis (AAP76310) [Eukaryotic protist]
  Protein: Q7YUC8 - Hmp35 - Trichomonas vaginalis - Secreted
  PMIDs: 12766161

9.B.61.1.2  Putative β-barrel protein, Hmp36, of 322 aas and 17 predicted transmembrane β-strands.
  Example: Hmp36 of Trichomonas vaginalis
  Protein: A2EUI5 - Uncharacterized protein - Trichomonas vaginalis - 1 TMS

9.B.61.1.3  Hmp36-2 of 324 aas and 15 predicted transmembrane β-strands (Rada et al. 2011).
  Example: Hmp36-2 of Trichomonas vaginalis
  Protein: A2ENV1 - Uncharacterized protein - Trichomonas vaginalis